Reaction: UTP + 2 H2O = UMP + 2 H(+) + 2 phosphate
Mass and charge balanced.

The same reaction in each source database:
- BiGG: 2 H+ + 2 Phosphate + UMP C9H11N2O9P = 2 H2O H2O + UTP C9H11N2O15P3
- MetaCyc: 2 H2O + UTP => 2 H+ + 2 phosphate + UMP
- Rhea: UTP + 2 H2O = UMP + 2 phosphate + 2 H(+)
- ModelSEED: 2 H2O + UTP = 2 Phosphate + 3 H+ + UMP

Names: UTP diphosphohydrolase; ATP diphosphohydrolase (phosphate-forming); RXN-12199.c; apyrase
EC numbers: 3.6.1.5 (apyrase)
Source identifiers: BiGG UTPH1, MetaCyc RXN-12199, Rhea 64896, ModelSEED rxn13414
MetaNetX MNXR189002
